icosapentaenoate biosynthesis V (8-desaturase, lower eukaryotes)

11 reactions in ModelSEED biochemistry, ordered through shared intermediates.

1. RXN-12994.c (rxn23297): H+ + 3-oxo-eicosatrienoyl [acp] + NADH-P-OR-NOP <=> 3-hydroxy-eicosatrienoyl [acp] + NAD-P-OR-NOP. EC 1.1.1.100
2. RXN-13001.c (rxn23304): 3-hydroxy-eicosatrienoyl [acp] <=> H2O + eicosatrienoyl-2-enoyl [acp]. EC 4.2.1.-
3. RXN-12997.c (rxn23300): NADH + H+ + eicosatrienoyl-2-enoyl [acp] <=> NAD + EICOSATRIENOYL-ACP. EC 1.3.1.-
4. eicosatetraenoate delta5 desaturase (rxn24842): O2 + eicosatetraenoate + Donor-H2 <=> 2 H2O + Eicosapentaenoic acid + Acceptor. EC 1.14.19.-
5. unnamed reaction (rxn40562): NAD-P-OR-NOP + 3-hydroxy-eicosatrienoyl-CoA <=> H+ + NADH-P-OR-NOP + 3-oxo-eicosatrienoyl-CoA. EC 1.1.1.330
6. unnamed reaction (rxn44578): H+ + Malonyl-CoA + alpha-Linolenoyl-CoA <=> CoA + CO2 + 3-oxo-eicosatrienoyl-CoA
7. unnamed reaction (rxn40580): 3-hydroxy-eicosatrienoyl-CoA <=> H2O + (2E,11Z,14Z,17Z)-eicosatetraenoyl-CoA. EC 4.2.1.134; dG'0 0.6 +/- 0.4 kcal/mol (eQuilibrator)
8. unnamed reaction (rxn42433): NADH + H+ + (2E,11Z,14Z,17Z)-eicosatetraenoyl-CoA => NAD + (11Z,14Z,17Z)-icosa-11,14,17-trienoyl-CoA. dG'0 -15.5 +/- 0.4 kcal/mol (eQuilibrator)
9. unnamed reaction (rxn42693): H+ + RH + (11Z,14Z,17Z)-icosa-11,14,17-trienoyl-CoA <=> CoA + (11Z,14Z,17Z)-icosatrienoyl-lipid
10. unnamed reaction (rxn48218): O2 + 2 H+ + 2 FERROCYTOCHROME-B5 + (11Z,14Z,17Z)-icosatrienoyl-lipid <=> 2 H2O + 2 FERRICYTOCHROME-B5 + CPD-17281
11. unnamed reaction (rxn46327): O2 + 2 H+ + 2 FERROCYTOCHROME-B5 + CPD-17281 <=> 2 H2O + 2 FERRICYTOCHROME-B5 + CPD-17282

Classes: Icosapentaenoate Biosynthesis; Polyunsaturated Fatty Acid Biosynthesis; Unsaturated Fatty Acid Biosynthesis; Fatty Acid Biosynthesis; Fatty Acid and Lipid Biosynthesis